ModelSEED biochemistry: compounds

isovitexin 2''-O-arabinosyl 7-O-galactoside (cpd35226): formula C32H37O19, charge -1, mass 726.641; SMILES O=c1cc(-c2ccc(O)cc2)oc2cc(O[C@H]3O[C@H](CO)[C@H](O)[C@H](O)[C@H]3O)c([C@@H]3O[C@H](CO)[C@@H](O)[C@H](O)[C@H]3O[C@@H]3CO[C@@H](O)[C@@H](O)[C@@H]3O)c([O-])c12; InChIKey PBZKZNBPDHJOIG-TWCGKSTOSA-M; MetaCyc CPD-18170; reaction: UDP-D-galactopyranose + isovitexin 2''-O-arabinoside <=> UDP + isovitexin 2''-O-arabinosyl 7-O-galactoside (rxn44290)
7-chloro-6-demethyltetracycline (cpd35228): formula C21H20ClN2O8, charge -1, mass 463.851; SMILES C[NH+](C)[C@@H]1C([O-])=C(C(N)=O)C(=O)[C@@]2(O)C(=O)C3=C([O-])c4c(O)ccc(Cl)c4[C@@H](O)[C@H]3C[C@@H]12; InChIKey HACVRJQARVMPPW-SEYHBJAFSA-M; synonyms demeclocycline; MetaCyc CPD-19257
apo-14'-lycopenal (cpd35229): formula C22H30O, charge 0, mass 310.478; SMILES CC(C)=CCC/C(C)=C/C=C\C(C)=C/C=C/C(C)=C/C=C/C=O; InChIKey GIKHYDJRGRLGLM-QJFBVCMHSA-N; MetaCyc CPD-21205
2,6'OH-BDE80 (cpd35231): formula C12H4Br4O3, charge -2, mass 517.794; SMILES [O-]c1c(Br)cc(Br)cc1Oc1cc(Br)cc(Br)c1[O-]; InChIKey KIHDTBLTKPAXNV-UHFFFAOYSA-L; synonyms 6,6'-oxybis(2,4-dibromophenol); MetaCyc CPD-20591; reaction: O2 + 2,4-Dibromophenol + 2 Reduced-ferredoxins + 3,5-dibromobenzene-1,2-diol <=> 2 H2O + 2 Oxidized-ferredoxins + 2,6'OH-BDE80 (rxn43618)
pseudolaric acid C (cpd35232): formula C21H25O7, charge -1, mass 389.424; SMILES COC(=O)C1=CC[C@]23CC[C@@H]([C@@](C)(/C=C/C=C(\C)C(=O)[O-])OC2=O)[C@@]3(O)CC1; InChIKey RBXVTEUAOTYIME-RHURFPHZSA-M; MetaCyc CPD-20248
(10E,12Z)-10,12-hexadecadienoyl-CoA (cpd35234): formula C37H58N7O17P3S, charge -4, mass 997.883; SMILES CCC/C=C\C=C\CCCCCCCCC(=O)SCCNC(=O)CCNC(=O)[C@H](O)C(C)(C)COP(=O)([O-])OP(=O)([O-])OC[C@H]1O[C@@H](n2cnc3c(N)ncnc32)[C@H](O)[C@@H]1OP(=O)([O-])[O-]; InChIKey BYTPWDGOFOHVBJ-VQPDXUEBSA-J; MetaCyc CPD-16002; reaction: O2 + Donor-H2 + (11Z)-hexadecenoyl-CoA <=> 2 H2O + Acceptor + (10E,12Z)-10,12-hexadecadienoyl-CoA (rxn40966)
CDP-1,2-dicis-vaccenoylglycerol (cpd35238): formula C48H83N3O15P2, charge -2, mass 1004.142; SMILES CCCCCC/C=C\CCCCCCCCCC(=O)OC[C@H](COP(=O)([O-])OP(=O)([O-])OC[C@H]1O[C@@H](n2ccc(N)nc2=O)[C@H](O)[C@@H]1O)OC(=O)CCCCCCCCC/C=C\CCCCCC; InChIKey KISJWPWNABZPGN-RUNXRXMXSA-L; synonyms CDP-1,2-bis-cis-vaccenoylglycerol; MetaCyc CPD-18355
1-phenyl-5-sulfanilamidopyrazole (cpd35239): formula C15H13N4O2S, charge -1, mass 314.361; SMILES Nc1ccc(S(=O)(=O)[N-]c2ccnn2-c2ccccc2)cc1; InChIKey MLQNXZIAPYTJLZ-UHFFFAOYSA-N; synonyms 3-(p-aminobenzenesulfonamido)-2-phenylpyrazole; 5-sulfanilamido-1-phenylpyrazole; N'-(1-phenylpyrazol-5-yl)sulfanilamide; N1-(1-phenylpyrazol-5-yl)sulfanilamide; sulfaphenazole; sulphaphenazole; MetaCyc CPD-20633
beta-oxo-L-tyrosine (cpd35244): formula C9H8NO4, charge -1, mass 194.166; SMILES N[C@H](C(=O)[O-])C(=O)c1ccc(O)cc1; InChIKey OHSQAUATHYZSNO-ZETCQYMHSA-M; MetaCyc CPD-15507
2-[(methylsulfanyl)methyl]furan (cpd35245): formula C6H8OS, charge 0, mass 128.189; SMILES CSCc1ccco1; InChIKey SKSFHXVDHVKIBN-UHFFFAOYSA-N; synonyms 2-[(methylthio)methyl]furan; 2-furfuryl methyl sulfide; furfuryl methyl sulfide; MetaCyc CPD-14760; reaction: S-Adenosyl-L-methionine + 2-furanmethanethiol <=> S-Adenosyl-homocysteine + H+ + 2-[(methylsulfanyl)methyl]furan (rxn41101)
C95 dolichol (cpd35248): formula C95H156O, charge 0, mass 1314.277; SMILES CC(C)=CCC/C(C)=C/CC/C(C)=C/CC/C(C)=C\CC/C(C)=C\CC/C(C)=C\CC/C(C)=C\CC/C(C)=C\CC/C(C)=C\CC/C(C)=C\CC/C(C)=C\CC/C(C)=C\CC/C(C)=C\CC/C(C)=C\CC/C(C)=C\CC/C(C)=C\CC/C(C)=C\CC/C(C)=C\CCC(C)CCO; InChIKey OTRSDHXDHPEZNS-JLBBURDMSA-N; synonyms dolichol-19; MetaCyc CPD-17837
melleolide C (cpd35249): formula C24H32O8, charge 0, mass 448.512; SMILES COc1cc(C)c(C(=O)O[C@@H]2C[C@]3(C)[C@H]4[C@@H](O)C(C)(C)C[C@@]4(O)C=C(CO)[C@]23O)c(O)c1; InChIKey XXMVVKDVYBWXPQ-QSNWBFGMSA-N; MetaCyc CPD-20195
N-methylwelwitindolinone C isothiocyanate (cpd35250): formula C22H21ClN2O2S, charge 0, mass 412.933; SMILES C=C[C@]1(C)C(Cl)=C[C@H]2C(=O)[C@]1(N=C=S)c1cccc3c1[C@H](C(=O)N3C)C2(C)C; InChIKey ULCGNHFUBLOLRR-YLBNWIERSA-N; MetaCyc CPD-20813; reaction: S-Adenosyl-L-methionine + welwitindolinone C isothiocyanate <=> S-Adenosyl-homocysteine + H+ + N-methylwelwitindolinone C isothiocyanate (rxn44552)
ravidomycin V (cpd35253): formula C31H34NO9, charge 1, mass 564.611; SMILES C=Cc1cc(OC)c2c(c1)c(=O)oc1c2cc(OC)c2c(O)ccc([C@@H]3O[C@@H](C)[C@H](OC(C)=O)[C@H]([NH+](C)C)[C@H]3O)c21; InChIKey GHLIFBNIGXVDHM-JFNKQFCGSA-O; MetaCyc CPD-18159
amikacin 2''-phosphate (cpd35254): formula C22H46N5O16P, charge 2, mass 667.603; SMILES [NH3+]CC[C@H](O)C(=O)N[C@@H]1C[C@H]([NH3+])[C@@H](O[C@H]2O[C@H](C[NH3+])[C@@H](O)[C@H](O)[C@H]2O)[C@H](O)[C@H]1O[C@H]1O[C@H](CO)[C@@H](O)[C@H]([NH3+])[C@H]1OP(=O)([O-])[O-]; InChIKey NWJZMCKMOQEJBD-UYFVGKHTSA-P; MetaCyc CPD-18051; reaction: GTP + Amikacin <=> GDP + H+ + amikacin 2''-phosphate (rxn47245)
C95 dolichol phosphate (cpd35255): formula C95H155O4P, charge -2, mass 1392.241; SMILES CC(C)=CCC/C(C)=C/CC/C(C)=C/CC/C(C)=C\CC/C(C)=C\CC/C(C)=C\CC/C(C)=C\CC/C(C)=C\CC/C(C)=C\CC/C(C)=C\CC/C(C)=C\CC/C(C)=C\CC/C(C)=C\CC/C(C)=C\CC/C(C)=C\CC/C(C)=C\CC/C(C)=C\CC/C(C)=C\CCC(C)CCOP(=O)([O-])[O-]; InChIKey CARWNZMMHHJJQO-JLBBURDMSA-L; synonyms dolichol-19 phosphate; MetaCyc CPD-17830
Valienamine (cpd35256): formula C7H14NO4, charge 1, mass 176.192; SMILES [NH3+][C@H]1C=C(CO)[C@@H](O)[C@H](O)[C@H]1O; InChIKey XPHOBMULWMGEBA-VZFHVOOUSA-O; MetaCyc CPD-17534
alpha-D-glucopyranose-(1->1)-beta-D-fructopyranose (cpd35257): formula C12H22O11, charge 0, mass 342.299; SMILES OC[C@H]1O[C@H](OC[C@@]2(O)OC[C@@H](O)[C@@H](O)[C@@H]2O)[C@H](O)[C@@H](O)[C@@H]1O; InChIKey SVBWNHOBPFJIRU-IPFGBZKGSA-N; synonyms trehalulose; MetaCyc CPD-15713; reaction: Acceptor + alpha-D-glucopyranose-(1->1)-beta-D-fructopyranose <=> Donor-H2 + 3'-ketotrehalulose (rxn59816)
(4S,6E,8E,10E,13E,15Z,17R,19Z)-4,5,17-trihydroxydocosa-6,8,10,13,15,19-hexaenoate (cpd35259): formula C22H31O5, charge -1, mass 375.484; SMILES CC/C=C\C[C@@H](O)/C=C/C=C\C/C=C\C=C\C=C\[C@@H](O)[C@@H](O)CCC(=O)[O-]; InChIKey YKPLJNOOLKUEBS-MMOUQCFBSA-M; synonyms (4S,5R,6E,8E,10Z,13Z,15E,17R,19Z)-4,5,17-trihydroxydocosa-6,8,10,13,15,19-hexaenoate; 4S,5,17R-trihydroxy-6E,8E,10E,13E,15Z,19Z-docosahexaenoate; 4S,5R,17R-trihydroxy-6E,8E,10Z,13Z,15E,19Z-docosahexaenoate; aspirin triggered resolvin D4; MetaCyc CPD66-63; reaction: H2O + 4,5-epoxy-17R-hydroxy-6E,8E,10Z,13Z,15E19Z-docosahexaenoate <=> (4S,6E,8E,10E,13E,15Z,17R,19Z)-4,5,17-trihydroxydocosa-6,8,10,13,15,19-hexaenoate (rxn42842)
(9Z,11E)-12-[(1'Z,3'Z)-hexadienyloxy]-9,11-dodecadienoate (cpd35260): formula C18H27O3, charge -1, mass 291.409; SMILES CC/C=C\C=C/O/C=C/C=C\CCCCCCCC(=O)[O-]; InChIKey QWRJRLCIDLDGLM-YKZXWFTNSA-M; synonyms (9Z,11E,1'E,3'Z)-12-(1'Z,3'Z-hexadienyloxy)-9,11-dodecadienoic acid; (9Z,11E,1'E,3'Z)-12-(1'Z,3'Z-hexadienyloxy)-9,11-dodecadienonate; (omega5Z)-etherolenate; (omega5Z)-etherolenic acid; MetaCyc CPD-21298; reaction: 13(S)-HPOT => H2O + (9Z,11E)-12-[(1'Z,3'Z)-hexadienyloxy]-9,11-dodecadienoate (rxn45751)
5-(methylsulfanyl)pentanenitrile (cpd35262): formula C6H11NS, charge 0, mass 129.22; SMILES CSCCCCC#N; InChIKey XPUDGEZWSNPCMM-UHFFFAOYSA-N; MetaCyc CPD-19504; ChEBI 183223; reaction: 2-[4-(methylsulfanyl)butyl]-thiohydroximate-O-sulfate => Sulfate + S + 5-(methylsulfanyl)pentanenitrile (rxn47855)
3,6,6'-tri-hydroxyphthioceranyl-2-palmitoyl(stearoyl)-2'-sulfo-alpha-alpha-trehalose (cpd35263): formula C139H267O21S, charge -1, mass 2306.686; SMILES CCCCCCCCCCCCCCCC(=O)O[C@H]1[C@@H](O[C@H]2O[C@H](COC(=O)[C@@H](C)C[C@@H](C)C[C@@H](C)C[C@@H](C)C[C@@H](C)C[C@@H](C)C[C@@H](C)[C@H](O)CCCCCCCCCCCCCCC)[C@@H](O)[C@H](O)[C@H]2OS(=O)(=O)[O-])O[C@H](COC(=O)[C@@H](C)C[C@@H](C)C[C@@H](C)C[C@@H](C)C[C@@H](C)C[C@@H](C)C[C@@H](C)[C@H](O)CCCCCCCCCCCCCCC)[C@@H](O)[C@@H]1OC(=O)[C@@H](C)C[C@@H](C)C[C@@H](C)C[C@@H](C)C[C@@H](C)C[C@@H](C)C[C@@H](C)[C@H](O)CCCCCCCCCCCCCCC; InChIKey OSKJYKVRQXXCTO-XWOFWRPYSA-M; synonyms SL-II; SL2; sulfolipid-2; MetaCyc CPD-18600; reaction: 3 2',3'-diacyl-alpha,alpha-trehalose-2-sulfate <=> 2 2'-palmitoyl-2-O-sulfo-alpha,alpha-trehalose + 3,6,6'-tri-hydroxyphthioceranyl-2-palmitoyl(stearoyl)-2'-sulfo-alpha-alpha-trehalose (rxn41226)
7-heptadecane (cpd35264): formula C17H34, charge 0, mass 238.456; SMILES CCCCCCC=CCCCCCCCCC; InChIKey YIGCKYYSOGYETL-UHFFFAOYSA-N; MetaCyc CPD-20703
N-(4-hydroxy-1H-indol-3-yl)formamide (cpd35266): formula C9H8N2O2, charge 0, mass 176.174; SMILES O=CNc1c[nH]c2cccc(O)c12; InChIKey ZIQPYQIZHTXYQM-UHFFFAOYSA-N; MetaCyc CPD-21175; reaction: UDP-glucose + N-(4-hydroxy-1H-indol-3-yl)formamide => UDP + H+ + 4-O-beta-D-glucosyl-indol-3-yl formamide (rxn47917)
sulfoquinovosyl-1-O-dihydroxyacetone (cpd35267): formula C9H15O10S, charge -1, mass 315.271; SMILES O=C(CO)CO[C@H]1O[C@H](CS(=O)(=O)[O-])[C@@H](O)[C@H](O)[C@H]1O; InChIKey QIDXYXWDZKLVBN-ZEBDFXRSSA-M; MetaCyc CPD-17933
(4S)-N-(2,3-dihydroxytetracosanoyl)-4-hydroxysphinganine (cpd35268): formula C42H85NO6, charge 0, mass 700.137; SMILES CCCCCCCCCCCCCCCCCCCCC[C@@H](O)[C@H](O)C(=O)N[C@@H](CO)[C@H](O)[C@H](O)CCCCCCCCCCCCCC; InChIKey CTYJERKZRBECCL-HBXSEFHESA-N; synonyms (2S,3R)-2,3-dihydroxy-N-[(2S,3S,4R)-1,3,4-trihydroxyoctadecan-2-yl]tetracosanamide; N-(2,3-dihydroxytetracosanoyl)-(4S)-4-hydroxysphinganine; Ceramide D (C24); N-(2,3-dihydroxytetracosanoyl)-(4R)-hydroxysphinganine; cer4_24; ceramide D (C24); ceramide-4 (C24); MetaCyc CPD-16360; ChEBI 60256; reaction: NADPH + O2 + H+ + N-(2-hydroxytetracosanoyl)-(4R)-hydroxysphinganine => H2O + NADP + (4S)-N-(2,3-dihydroxytetracosanoyl)-4-hydroxysphinganine (rxn50222)
luteolin-7-O-gentiobioside (cpd35269): formula C27H29O16, charge -1, mass 610.524; SMILES O=c1cc(-c2ccc(O)c(O)c2)oc2cc(O[C@@H]3O[C@H](CO[C@@H]4O[C@H](CO)[C@@H](O)[C@H](O)[C@H]4O)[C@@H](O)[C@H](O)[C@H]3O)cc([O-])c12; InChIKey LDTDRTSKWGQBAA-IPOZFMEPSA-M; MetaCyc CPD-14825; reaction: UDP-glucose + Luteolin 7-O-glucoside => UDP + 2 H+ + luteolin-7-O-gentiobioside (rxn43036)
(9R,13R)-10-OPEA (cpd35270): formula C18H29O3, charge -1, mass 293.425; SMILES CCCCC[C@@H]1C=CC(=O)[C@@H]1CCCCCCCC(=O)[O-]; InChIKey WKABMUFTMQMEAJ-HZPDHXFCSA-M; synonyms (9R,13R)-10-oxo-11-phytoenoate; (9R,13R)-10-oxo-11-phytoenoic acid; MetaCyc CPD-19385
monochlorobimane (cpd35274): formula C10H11ClN2O2, charge 0, mass 226.662; SMILES Cc1c(C)n2c(CCl)c(C)c(=O)n2c1=O; InChIKey SUIPVTCEECPFIB-UHFFFAOYSA-N; MetaCyc CPD-21167; reaction: GSH + monochlorobimane <=> H+ + Cl- + (glutathion-S-yl)-bimane (rxn40642)
5-methoxy-6-methyl-benzimidazolyl cobamide (cpd35277): formula C63H88CoN14O15P, charge 0, mass 1371.377; SMILES COc1cc2c(cc1C)n1c[n+]2[Co-3]234([C]#N)[N]5C6=C(C)C7=[N+]2C(=CC2=[N+]3C(=C(C)C3=[N+]4[C@@](C)([C@H]5[C@H](CC(N)=O)[C@@]6(C)CCC(=O)NC[C@@H](C)OP(=O)([O-])O[C@H]4[C@@H](O)[C@@H]1O[C@@H]4CO)[C@@](C)(CC(N)=O)[C@@H]3CCC(N)=O)[C@@](C)(CC(N)=O)[C@@H]2CCC(N)=O)C(C)(C)[C@@H]7CCC(N)=O; InChIKey SCJUBFMRYSAEPD-WGSTWQSBSA-L; synonyms Coalpha-[alpha-(5-methoxy-6-methyl-benzimidazolyl)]-Cobeta-cyanocobamide; MetaCyc CPD-20863
apicidin D2 (cpd35278): formula C34H51N5O6, charge 0, mass 625.807; SMILES CCC(C)[C@@H]1NC(=O)[C@H](Cc2cn(OC)c3ccccc23)NC(=O)[C@H](CCCCC[C@H](O)CC)NC(=O)[C@H]2CCCCN2C1=O; InChIKey XSKZVBPNWYDMNT-QRDSNEAZSA-N; MetaCyc CPD-17970
armellide B (cpd35280): formula C24H31ClO8, charge 0, mass 482.957; SMILES COc1cc(O)c(C(=O)OCC2=C[C@]3(O)CC(C)(C)[C@H](O)[C@@H]3[C@@]3(C)C[C@@H](O)[C@@]23O)c(C)c1Cl; InChIKey RFGVTAUBLVGNQH-IQEKTTGQSA-N; MetaCyc CPD-20173
2,4,6 octatrienedioyl-CoA (cpd35281): formula C29H37N7O19P3S, charge -5, mass 912.628; SMILES CC(C)(COP(=O)([O-])OP(=O)([O-])OC[C@H]1O[C@@H](n2cnc3c(N)ncnc32)[C@H](O)[C@@H]1OP(=O)([O-])[O-])[C@@H](O)C(=O)NCCC(=O)NCCSC(=O)/C=C\C=C\C=C\C(=O)[O-]; InChIKey LOSREJIQKHGNJQ-SVYASFHVSA-I; MetaCyc CPD-18440; reaction: 12,13-epoxy-trichothec-9-en-4beta-ol + 2,4,6 octatrienedioyl-CoA <=> CoA + harzianum A (rxn45733)